RHEA:43484: a 1,2-diacyl-sn-glycero-3-phospho-(1D-myo-inositol) + H2O = 1D-myo-inositol 1-phosphate + a 1,2-diacyl-sn-glycerol + H(+)

Left side:
- a 1,2-diacyl-sn-glycero-3-phospho-(1D-myo-inositol) [1-phosphatidyl-1D-myo-inositol(1−)]: CHEBI:57880; formula C11H16O13PR2, charge -1; SMILES *C(=O)OC[C@H](COP(=O)([O-])O[C@@H]1[C@H](O)[C@H](O)[C@@H](O)[C@H](O)[C@H]1O)OC(*)=O
- H2O [water]: CHEBI:15377; formula H2O, charge 0; SMILES O
Right side:
- 1D-myo-inositol 1-phosphate [1D-myo-inositol 1-phosphate(2−)]: CHEBI:58433; formula C6H11O9P, charge -2; SMILES O=P([O-])([O-])O[C@@H]1[C@H](O)[C@H](O)[C@@H](O)[C@H](O)[C@H]1O
- a 1,2-diacyl-sn-glycerol [1,2-diacyl-sn-glycerol]: CHEBI:17815; formula C5H6O5R2, charge 0; SMILES [1*]C(=O)OC[C@H](CO)OC([2*])=O
- H(+) [hydron]: CHEBI:15378; formula H, charge 1; SMILES [H+]
Reaction SMILES (left to right): *C(=O)OC[C@H](COP(=O)([O-])O[C@@H]1[C@H](O)[C@H](O)[C@@H](O)[C@H](O)[C@H]1O)OC(*)=O.[H]O[H]>>O=P([O-])([O-])O[C@@H]1[C@H](O)[C@H](O)[C@@H](O)[C@H](O)[C@H]1O.[1*]C(=O)OC[C@H](CO)OC([2*])=O.[H+]
Status: approved, chemically balanced.
Gene Ontology function: GO:0120548 phosphatidylinositol phospholipase C activity

Enzymes curated in Swiss-Prot (32 proteins, 9 organisms):
- Bos taurus (Bovine): PLCG1, 1-phosphatidylinositol 4,5-bisphosphate phosphodiesterase gamma-1 (P08487; physiological direction left-to-right; by similarity); PLCB1, 1-phosphatidylinositol 4,5-bisphosphate phosphodiesterase beta-1 (P10894; physiological direction left-to-right; by similarity); PLCD1, 1-phosphatidylinositol 4,5-bisphosphate phosphodiesterase delta-1 (P10895; physiological direction left-to-right; by similarity); PLCD4, 1-phosphatidylinositol 4,5-bisphosphate phosphodiesterase delta-4 (P21671; physiological direction left-to-right; by similarity); PLCB4, 1-phosphatidylinositol 4,5-bisphosphate phosphodiesterase beta-4 (Q07722; physiological direction left-to-right; experimental; PMID:8407970)
- Homo sapiens (Human): PLCG1, 1-phosphatidylinositol 4,5-bisphosphate phosphodiesterase gamma-1 (P19174; physiological direction left-to-right; by similarity); PLCD1, 1-phosphatidylinositol 4,5-bisphosphate phosphodiesterase delta-1 (P51178; physiological direction left-to-right; experimental; PMID:7890667); PLCB2, 1-phosphatidylinositol 4,5-bisphosphate phosphodiesterase beta-2 (Q00722; physiological direction left-to-right; experimental; PMID:1644792); PLCB3, 1-phosphatidylinositol 4,5-bisphosphate phosphodiesterase beta-3 (Q01970; physiological direction left-to-right; by similarity); PLCXD2, PI-PLC X domain-containing protein 2 (Q0VAA5; physiological direction left-to-right; experimental; PMID:22732399); PLCB4, 1-phosphatidylinositol 4,5-bisphosphate phosphodiesterase beta-4 (Q15147; physiological direction left-to-right; by similarity); PLCD4, 1-phosphatidylinositol 4,5-bisphosphate phosphodiesterase delta-4 (Q9BRC7; physiological direction left-to-right; experimental; PMID:15140260); PLCB1, 1-phosphatidylinositol 4,5-bisphosphate phosphodiesterase beta-1 (Q9NQ66; physiological direction left-to-right; by similarity)
- Listeria monocytogenes serovar 1/2a (strain ATCC BAA-679 / EGD-e): plcB, Phospholipase C (P33378; physiological direction left-to-right; experimental; PMID:8331063)
- Rattus norvegicus (Rat): Plcb2, 1-phosphatidylinositol 4,5-bisphosphate phosphodiesterase beta-2 (O89040; physiological direction left-to-right; by similarity); Plcg1, 1-phosphatidylinositol 4,5-bisphosphate phosphodiesterase gamma-1 (P10686; physiological direction left-to-right; experimental; PMID:7531435); Plcb1, 1-phosphatidylinositol 4,5-bisphosphate phosphodiesterase beta-1 (P10687; physiological direction left-to-right; experimental; PMID:8454637); Plcd1, 1-phosphatidylinositol 4,5-bisphosphate phosphodiesterase delta-1 (P10688; physiological direction left-to-right; by similarity); Plcd4, 1-phosphatidylinositol 4,5-bisphosphate phosphodiesterase delta-4 (Q62711; physiological direction left-to-right; by similarity); Plcb3, 1-phosphatidylinositol 4,5-bisphosphate phosphodiesterase beta-3 (Q99JE6; physiological direction left-to-right; experimental; PMID:8454637); Plcb4, 1-phosphatidylinositol 4,5-bisphosphate phosphodiesterase beta-4 (Q9QW07; physiological direction left-to-right; by similarity)
- Macaca fascicularis (Crab-eating macaque) (Cynomolgus monkey): PLCD4, 1-phosphatidylinositol 4,5-bisphosphate phosphodiesterase delta-4 (Q4R6L3; physiological direction left-to-right; by similarity)
- Mus musculus (Mouse): Plcb2, 1-phosphatidylinositol 4,5-bisphosphate phosphodiesterase beta-2 (A3KGF7; physiological direction left-to-right; by similarity); Plcxd2, PI-PLC X domain-containing protein 2 (B2RXA1; physiological direction left-to-right; by similarity); Plcb3, 1-phosphatidylinositol 4,5-bisphosphate phosphodiesterase beta-3 (P51432; physiological direction left-to-right; by similarity); Plcg1, 1-phosphatidylinositol 4,5-bisphosphate phosphodiesterase gamma-1 (Q62077; physiological direction left-to-right; by similarity); Plcd4, 1-phosphatidylinositol 4,5-bisphosphate phosphodiesterase delta-4 (Q8K3R3; physiological direction left-to-right; by similarity); Plcd1, 1-phosphatidylinositol 4,5-bisphosphate phosphodiesterase delta-1 (Q8R3B1; physiological direction left-to-right; by similarity); Plcb1, 1-phosphatidylinositol 4,5-bisphosphate phosphodiesterase beta-1 (Q9Z1B3; physiological direction left-to-right; by similarity)
- Pongo abelii (Sumatran orangutan) (Pongo pygmaeus abelii): PLCD4, 1-phosphatidylinositol 4,5-bisphosphate phosphodiesterase delta-4 (Q5RET0; physiological direction left-to-right; by similarity)
- Sus scrofa (Pig): PLCD4, 1-phosphatidylinositol 4,5-bisphosphate phosphodiesterase delta-4 (Q8SPR7; physiological direction left-to-right; by similarity)
- Xenopus laevis (African clawed frog): plcd4, 1-phosphatidylinositol 4,5-bisphosphate phosphodiesterase delta-4 (Q32NH8; physiological direction left-to-right; by similarity)

Literature: PMID:7890667, PMID:8454637, PMID:15140260, PMID:1644792, PMID:7531435, PMID:8407970, PMID:8331063, PMID:22732399
